Reaction: Apaf-1-Caspase-9 cleaved-XIAP complex <-> pool (SABIO-RK)

Homo sapiens: enzyme, APAF1 (O14727), CASP9 (P55211), XIAP (P98170). Source: Mathematical modeling identifies inhibitors of apoptosis as mediators of positive feedback and bistability (PMID 16978046).
  - Apaf-1-Caspase-9 cleaved-XIAP complex => pool